# Palivizumab Action Pathway (PW127562)

Organism: Homo sapiens
Category: Drug Action

## Description
Palivizumab is a monoclonal anti respiratory syncytial virus (RSV) F protein antibody used to prevent serious sequelae caused by RSV infection in pediatric patients. It is produced by recombinant DNA technology, directed to an epitope in the A antigenic site of the F protein of RSV. Palivizumab binds to the fusion glycoprotein F of RSV which inhibits the binding and uptake of the virus into host cells. This prevents viral propagation and infection.

## Compounds and other labels in the diagram
Glycoprotein; Inhibition; Magnesium; Phosphoprotein; Protein; Ribosome

## References
PMID 20519399, PMID 17990791, PMID 20166098, PMID 32556372, PMID 29126136